perfluorooctane sulfonic acid
Daphnia magna, Comparative Toxicogenomics Database, MeSH C076994

Effects on cell and tissue processes:
- perfluorooctane sulfonic acid results in decreased cellular response to xenobiotic stimulus, in Body Regions (PMID 27376922)
- [perfluorooctane sulfonic acid results in decreased cellular response to xenobiotic stimulus] which results in decreased export of calcein AM, in Body Regions (PMID 27376922)
- [perfluorooctane sulfonic acid results in decreased cysteine biosynthetic process] which results in decreased abundance of Cysteine, in Embryo, Nonmammalian (PMID 35661729)
- [[ammonium 2,3,3,3-tetrafluoro-2-(heptafluoropropoxy)-propanoate co-treated with perfluorooctane sulfonic acid co-treated with perfluorooctanoic acid] results in decreased glutamate biosynthetic process] which results in decreased abundance of Glutamic Acid, in Embryo, Nonmammalian (PMID 35661729)
- [[ammonium 2,3,3,3-tetrafluoro-2-(heptafluoropropoxy)-propanoate co-treated with perfluorooctane sulfonic acid co-treated with perfluorooctanoic acid] results in decreased histidine biosynthetic process] which results in decreased abundance of Histidine, in Embryo, Nonmammalian (PMID 35661729)
- [perfluorooctane sulfonic acid results in decreased histidine biosynthetic process] which results in decreased abundance of Histidine, in Embryo, Nonmammalian (PMID 35661729)
- [[ammonium 2,3,3,3-tetrafluoro-2-(heptafluoropropoxy)-propanoate co-treated with perfluorooctane sulfonic acid co-treated with perfluorooctanoic acid] results in decreased tryptophan biosynthetic process] which results in decreased abundance of Tryptophan, in Embryo, Nonmammalian (PMID 35661729)
- [perfluorooctane sulfonic acid results in decreased tryptophan biosynthetic process] which results in decreased abundance of Tryptophan, in Embryo, Nonmammalian (PMID 35661729)
